Organism: Rhizobium rhizogenes (strain K84 / ATCC BAA-868) (Agrobacterium radiobacter)

Sub-pathway: 5-amino-1-(5-phospho-D-ribosyl)imidazole from N(2)-formyl-N(1)-(5-phospho-D-ribosyl)glycinamide
Step 1 of 2: Phosphoribosylformylglycinamidine synthase subunit PurL, gene purL (Arad_2585), UniProt B9JFQ3, EC 6.3.5.3
  N(2)-formyl-N(1)-(5-phospho-beta-D-ribosyl)glycinamide + L-glutamine + ATP + H2O = 2-formamido-N(1)-(5-O-phospho-beta-D-ribosyl)acetamidine + L-glutamate + ADP + phosphate + H(+) [RHEA:17129]
  Location: Cytoplasm
  Evidence for the pathway: by sequence model
Step 2 of 2: Phosphoribosylformylglycinamidine cyclo-ligase, gene purM (Arad_1725), UniProt B9JCV0, EC 6.3.3.1
  2-formamido-N(1)-(5-O-phospho-beta-D-ribosyl)acetamidine + ATP = 5-amino-1-(5-phospho-beta-D-ribosyl)imidazole + ADP + phosphate + H(+) [RHEA:23032]
  Location: Cytoplasm
  Evidence for the pathway: by sequence model

Sub-pathway: 5-formamido-1-(5-phospho-D-ribosyl)imidazole-4-carboxamide from 5-amino-1-(5-phospho-D-ribosyl)imidazole-4-carboxamide (10-formyl THF route)
Step 1 of 1: Bifunctional purine biosynthesis protein PurH, gene purH (Arad_4926), UniProt B9JEU9, EC 2.1.2.3, 3.5.4.10
  (6R)-10-formyltetrahydrofolate + 5-amino-1-(5-phospho-beta-D-ribosyl)imidazole-4-carboxamide = 5-formamido-1-(5-phospho-D-ribosyl)imidazole-4-carboxamide + (6S)-5,6,7,8-tetrahydrofolate [RHEA:22192]
  IMP + H2O = 5-formamido-1-(5-phospho-D-ribosyl)imidazole-4-carboxamide [RHEA:18445]
  Evidence for the pathway: by sequence model

Sub-pathway: IMP from 5-formamido-1-(5-phospho-D-ribosyl)imidazole-4-carboxamide
Step 1 of 1: Bifunctional purine biosynthesis protein PurH, gene purH (Arad_4926), UniProt B9JEU9, EC 2.1.2.3, 3.5.4.10
  (6R)-10-formyltetrahydrofolate + 5-amino-1-(5-phospho-beta-D-ribosyl)imidazole-4-carboxamide = 5-formamido-1-(5-phospho-D-ribosyl)imidazole-4-carboxamide + (6S)-5,6,7,8-tetrahydrofolate [RHEA:22192]
  IMP + H2O = 5-formamido-1-(5-phospho-D-ribosyl)imidazole-4-carboxamide [RHEA:18445]
  Evidence for the pathway: by sequence model

Pathway: IMP biosynthesis via de novo pathway (purine metabolism) in Rhizobium rhizogenes (strain K84 / ATCC BAA-868) (Agrobacterium radiobacter).
